engl (ZFIN:ZDB-GENE-120725-1)
Organism: Danio rerio
Type: Gene Ontology causal activity model

Annotated activities:
- engl acts causally upstream of or within angiogenesis [mutant phenotype: PMID 22593212]